Scn8a (MGI:MGI:103169)
GO-CAM causal activity model. Organism: Mus musculus.

Annotated activities:
- Scn8a acts causally upstream of or within muscle organ development [PMID 15170223]
- Scn8a acts causally upstream of or within locomotory behavior [PMID 12920299]
- Scn8a acts causally upstream of or within sensory perception of sound [PMID 12204355]
- Scn8a acts causally upstream of or within adult walking behavior [PMID 7670495]
- Scn8a acts causally upstream of or within response to toxic substance [PMID 16029194]
Other statements:
- Scn8a (located in dendrite (part of Purkinje cell; part of cerebellum Purkinje cell layer)) [PMID 17928448]
- Scn8a (located in membrane) [PMID 17537961]
- Scn8a (located in neuronal cell body (part of cerebellum Purkinje cell layer; part of Purkinje cell)) [PMID 17928448]
- Scn8a (part of sodium channel complex (located in cardiac muscle cell (part of ventricle cardiac muscle))) [PMID 15272007]